Methylated-MtbC-Proteins (cpd27511) in ModelSEED biochemistry

formula C55H83R2CoN14O9, charge 0; SMILES *[NH2+][C@@H](Cc1c[nH]c[n+]1[Co-3]123([CH3])<-[N]4=C5C(C)=C6[N]1[C@H]([C@H](CC(N)=O)[C@@]6(C)CCC(=O)NC[C@@H](C)O)[C@]1(C)[N+]2=C(C(C)=C2[N]->3=C(C=C4C(C)(C)[C@@H]5CCC(N)=O)[C@@H](CCC(N)=O)[C@]2(C)CC(N)=O)[C@@H](CCC(N)=O)[C@]1(C)CC(N)=O)C(*)=O

Synonyms: a [methyl-Co(III) dimethylamine-specific corrinoid protein]; a methylated MtbC protein; a methylated [dimethylamine-specific corrinoid protein]

MetaCyc Methylated-MtbC-Proteins

Formed in:
- H+ + (CH3)2NH + MtbC-Proteins <=> Methanamine + Methylated-MtbC-Proteins (rxn24610, EC 2.1.1.249)
Consumed in:
- CoM + Methylated-MtbC-Proteins <=> H+ + Methyl CoM + MtbC-Proteins (rxn24611, EC 2.1.1.247)
- CoM + Methylated-MtbC-Proteins <=> H+ + MtbC-Proteins (rxn43895, EC 2.1.1.247)